EC 5.3.99.2: Prostaglandin-D synthase (BRENDA) (part 2 of 6)
Reaction: (5Z,13E,15S)-9alpha,11alpha-epidioxy-15-hydroxyprosta-5,13-dienoate = (5Z,13E,15S)-9alpha,15-dihydroxy-11-oxoprosta-5,13-dienoate
IC50 in Homo sapiens: 0.0012 mM for N-(1-amino-1-oxo-3-phenylpropan-2-yl)-6-(thiophen-2-yl)nicotinamide (in 0.1 M Tris-HCl, pH 8.0, at 25°C) [Christ 2010]; 0.0013 mM for N-(1-amino-3-(4-hydroxyphenyl)-1-oxopropan-2-yl)-5-(3-hydroxyphenyl)thiophene-2-carboxamide (in 0.1 M Tris-HCl, pH 8.0, at 25°C) [Christ 2010]; 0.0014 mM for 4-[[4-(4-fluoro-3-methylphenyl)-1,3-thiazol-2-yl]amino]-2-hydroxybenzoic acid (in 0.1 M Tris-HCl, pH 8.0, at 25°C) [Christ 2010]; 0.0019 mM for 5-(3-aminophenyl)-N-benzhydrylthiophene-2-carboxamide (in 0.1 M Tris-HCl, pH 8.0, at 25°C) [Christ 2010]; 0.0021 mM for N-(1-amino-3-(1H-indol-3-yl)-1-oxopropan-2-yl)-5-(3-hydroxyphenyl)thiophene-2-carboxamide (in 0.1 M Tris-HCl, pH 8.0, at 25°C) [Christ 2010]; 0.0037 mM for N-(1-amino-1-oxo-3-phenylpropan-2-yl)-5-(3-hydroxyphenyl)-thiophene-2-carboxamide (in 0.1 M Tris-HCl, pH 8.0, at 25°C) [Christ 2010]; 0.0038 mM for HQL-79 (in 0.1 M Tris-HCl, pH 8.0, at 25°C) [Christ 2010]; 0.0046 mM for N-(1-amino-1-oxo-3-phenylpropan-2-yl)-3'-hydroxybiphenyl-4-carboxamide (in 0.1 M Tris-HCl, pH 8.0, at 25°C) [Christ 2010]; 0.0071 mM for N-(1-amino-4-methyl-1-oxopentan-2-yl)-5-(3-hydroxyphenyl)-thiophene-2-carboxamide (in 0.1 M Tris-HCl, pH 8.0, at 25°C) [Christ 2010]; 0.008 mM for N-(2-amino-2-oxoethyl)-5-(3-hydroxyphenyl)thiophene-2-carboxamide (in 0.1 M Tris-HCl, pH 8.0, at 25°C) [Christ 2010]; 0.0108 mM for N-(diphenylmethyl)-2-(3-hydroxyphenyl)-1,3-thiazole-4-carboxamide (in 0.1 M Tris-HCl, pH 8.0, at 25°C) [Christ 2010]; 0.0128 mM for phenyl(thiophen-2-yl)methanone (in 0.1 M Tris-HCl, pH 8.0, at 25°C) [Christ 2010]; 0.023 mM for 5-amino-4-[[(3'-hydroxybiphenyl-4-yl)carbonyl]amino]-5-oxopentanoic acid (in 0.1 M Tris-HCl, pH 8.0, at 25°C) [Christ 2010]; 0.0248 mM for N-(1-amino-1-oxo-3-phenylpropan-2-yl)-3,3'-dihydroxybiphenyl-4-carboxamide (in 0.1 M Tris-HCl, pH 8.0, at 25°C) [Christ 2010]; 0.000026 mM for N-[5-(1H-indol-4-yl)pyridin-3-yl]-3-(pyridin-3-yl)propanamide (at 37°C, pH not specified in the publication) [Edfeldt 2015]; 0.000031 mM for 6-phenoxy-N-[1-(2,2,2-trifluoroethyl)piperidin-4-yl]pyridine-3-carboxamide (at 37°C, pH not specified in the publication) [Edfeldt 2015]; 0.000032 mM for N-[5-(1H-indol-4-yl)pyridin-3-yl]propanamide (at 37°C, pH not specified in the publication) [Edfeldt 2015]; 0.000035 mM for N-[5-(1H-indol-4-yl)pyridin-3-yl]-5-oxopyrrolidine-2-carboxamide (incorrect configuration definition!) (at 37°C, pH not specified in the publication) [Edfeldt 2015]; 0.000043 mM for N-[5-(1H-indol-4-yl)pyridin-3-yl]-2-(1H-tetrazol-1-yl)acetamide (at 37°C, pH not specified in the publication) [Edfeldt 2015]
IC50 in Homo sapiens: 0.000048 mM for 6-(piperidin-1-yl)-N-[1-(2,2,2-trifluoroethyl)piperidin-4-yl]pyridine-3-carboxamide (at 37°C, pH not specified in the publication) [Edfeldt 2015]; 0.00006 mM for 6-(3-methoxyphenyl)-N-[1-(2,2,2-trifluoroethyl)piperidin-4-yl]pyridine-3-carboxamide (at 37°C, pH not specified in the publication) [Edfeldt 2015]; 0.000071 mM for 6'-oxo-N-[1-(2,2,2-trifluoroethyl)piperidin-4-yl]-1',6'-dihydro[2,2'-bipyridine]-5-carboxamide (at 37°C, pH not specified in the publication) [Edfeldt 2015]; 0.00013 mM for N-[5-(1H-indol-4-yl)pyridin-3-yl]-3-(piperidin-1-yl)propanamide (at 37°C, pH not specified in the publication) [Edfeldt 2015]; 0.00018 mM for 4-(dimethylamino)-N-[5-(1H-indol-4-yl)pyridin-3-yl]butanamide (at 37°C, pH not specified in the publication) [Edfeldt 2015]; 0.00023 mM for 6-(pyrrolidin-1-yl)-N-[1-(2,2,2-trifluoroethyl)piperidin-4-yl]pyridine-3-carboxamide (at 37°C, pH not specified in the publication) [Edfeldt 2015]; 0.0003 mM for 3-acetamido-N-[5-(1H-indol-4-yl)pyridin-3-yl]propanamide (at 37°C, pH not specified in the publication) [Edfeldt 2015]; 0.00032 mM for 6-(morpholin-4-yl)-N-[1-(2,2,2-trifluoroethyl)piperidin-4-yl]pyridine-3-carboxamide (at 37°C, pH not specified in the publication) [Edfeldt 2015]; 0.00059 mM for 6-(3-oxopiperazin-1-yl)-N-[1-(2,2,2-trifluoroethyl)piperidin-4-yl]pyridine-3-carboxamide (at 37°C, pH not specified in the publication) [Edfeldt 2015]; 0.0012 mM for N-[5-(1H-indol-4-yl)pyridin-3-yl]-2-(1-methyl-1H-imidazol-5-yl)acetamide (at 37°C, pH not specified in the publication) [Edfeldt 2015]; 7 mM for 2'-oxo-N-[1-(2,2,2-trifluoroethyl)piperidin-4-yl]-1',2'-dihydro[2,4'-bipyridine]-5-carboxamide (at 37°C, pH not specified in the publication) [Edfeldt 2015]; 0.0002 mM for erythrosine sodium (at pH 6.5 and 30°C) [Mazari 2015]; 0.0003 mM for suramin (at pH 6.5 and 30°C) [Mazari 2015]; 0.0004 mM for Tannic acid (at pH 6.5 and 30°C) [Mazari 2015]; 0.0006 mM for sanguinarine sulfate (at pH 6.5 and 30°C) [Mazari 2015]; 0.0017 mM for chlorophyllide copper complex sodium salt (at pH 6.5 and 30°C) [Mazari 2015]; 0.0018 mM for iopanic acid (at pH 6.5 and 30°C) [Mazari 2015]; 0.002 mM for montelukast sodium (at pH 6.5 and 30°C) [Mazari 2015]; 0.0033 mM for merbromin (at pH 6.5 and 30°C) [Mazari 2015]; 0.0055 mM for candesartan cilextil (at pH 6.5 and 30°C) [Mazari 2015]; 0.0084 mM for epirubicin hydrochloride (at pH 6.5 and 30°C) [Mazari 2015]; 0.0086 mM for deoxycorticosterone acetate (at pH 6.5 and 30°C) [Mazari 2015]
IC50 in Homo sapiens: 0.0089 mM for Hexachlorophene (at pH 6.5 and 30°C) [Mazari 2015]; 0.012 mM for bithionate sodium (at pH 6.5 and 30°C) [Mazari 2015]; 0.0132 mM for bromocriptine mesylate (at pH 6.5 and 30°C) [Mazari 2015]; 0.0134 mM for fluorescein (at pH 6.5 and 30°C) [Mazari 2015]; 0.0137 mM for tranilast (at pH 6.5 and 30°C) [Mazari 2015]; 0.0172 mM for pyrvinium pamoate (at pH 6.5 and 30°C) [Mazari 2015]; 0.0203 mM for Ketoprofen (at pH 6.5 and 30°C) [Mazari 2015]; 0.0208 mM for pararosaniline pamoate (at pH 6.5 and 30°C) [Mazari 2015]; 0.0237 mM for anthralin (at pH 6.5 and 30°C) [Mazari 2015]; 0.029 mM for nisoldipine (at pH 6.5 and 30°C) [Mazari 2015]; 0.0393 mM for sennoside A (at pH 6.5 and 30°C) [Mazari 2015]; 0.044 mM for Ethacrynic acid (at pH 6.5 and 30°C) [Mazari 2015]; 0.00004 mM for 3-(3-cyclopropyl-1H-pyrazol-4-yl)-N-ethyl-5,7-dihydro-6H-pyrrolo[3,4-b]pyridine-6-carboxamide (pH and temperature not specified in the publication) [Saxty 2014]; 0.0005 mM for N-cyclopentyl-7H-pyrrolo[2,3-d]pyrimidin-4-amine (pH and temperature not specified in the publication) [Saxty 2014]; 0.0085 mM for N-cyclopentyl-1H-pyrazolo[3,4-d]pyrimidin-4-amine (pH and temperature not specified in the publication) [Saxty 2014]; 0.017 mM for 3-(3-cyclopropyl-1H-pyrazol-4-yl)pyridine (pH and temperature not specified in the publication) [Saxty 2014]
KM in Homo sapiens: 0.004 mM for prostaglandin H2 [Watanabe 1994]; 0.2 mM for glutathione [Jowsey 2001]; 0.2 mM for (5Z,13E)-(15S)-9alpha,11alpha-epidioxy-15-hydroxyprosta-5,13-dienoate [Jowsey 2001]; 3.2 mM for 1-chloro-2,4-dinitrobenzene [Jowsey 2001]; 8 mM for glutathione (glutathione S-transferase activity) [Jowsey 2001]; 0.014 mM for (5Z,13E)-(15S)-9alpha,11alpha-epidioxy-15-hydroxyprosta-5,13-dienoate (pH 8.0) [Irikura 2009]; 0.0102 mM for prostaglandin H2 (mutant enzyme S81A, in 100 mM Tris-HCl (pH 8.0), 100 mM NaCl, and 1 mM dithiothreitol, at 25°C) [Zhou 2010]; 0.0123 mM for prostaglandin H2 (mutant enzyme K59A, in 100 mM Tris-HCl (pH 8.0), 100 mM NaCl, and 1 mM dithiothreitol, at 25°C) [Zhou 2010]; 0.0127 mM for prostaglandin H2 (mutant enzyme Y149A, in 100 mM Tris-HCl (pH 8.0), 100 mM NaCl, and 1 mM dithiothreitol, at 25°C) [Zhou 2010]; 0.0138 mM for prostaglandin H2 (wild type enzyme, in 100 mM Tris-HCl (pH 8.0), 100 mM NaCl, and 1 mM dithiothreitol, at 25°C) [Zhou 2010]; 0.0154 mM for prostaglandin H2 (mutant enzyme T147A, in 100 mM Tris-HCl (pH 8.0), 100 mM NaCl, and 1 mM dithiothreitol, at 25°C) [Zhou 2010]; 0.0161 mM for prostaglandin H2 (mutant enzyme W54A, in 100 mM Tris-HCl (pH 8.0), 100 mM NaCl, and 1 mM dithiothreitol, at 25°C) [Zhou 2010]; 0.0202 mM for prostaglandin H2 (mutant enzyme M94A, in 100 mM Tris-HCl (pH 8.0), 100 mM NaCl, and 1 mM dithiothreitol, at 25°C) [Zhou 2010]; 0.0204 mM for prostaglandin H2 (mutant enzyme S45A, in 100 mM Tris-HCl (pH 8.0), 100 mM NaCl, and 1 mM dithiothreitol, at 25°C) [Zhou 2010]; 0.0245 mM for prostaglandin H2 (mutant enzyme F83A, in 100 mM Tris-HCl (pH 8.0), 100 mM NaCl, and 1 mM dithiothreitol, at 25°C) [Zhou 2010]; 0.0252 mM for prostaglandin H2 (mutant enzyme L131A, in 100 mM Tris-HCl (pH 8.0), 100 mM NaCl, and 1 mM dithiothreitol, at 25°C) [Zhou 2010]; 0.0325 mM for prostaglandin H2 (mutant enzyme M64A, in 100 mM Tris-HCl (pH 8.0), 100 mM NaCl, and 1 mM dithiothreitol, at 25°C) [Zhou 2010]; 0.0328 mM for prostaglandin H2 (mutant enzyme L79A, in 100 mM Tris-HCl (pH 8.0), 100 mM NaCl, and 1 mM dithiothreitol, at 25°C) [Zhou 2010]
kcat in Homo sapiens: 0.06 s-1 for prostaglandin H2 (mutant enzyme L79A, in 100 mM Tris-HCl (pH 8.0), 100 mM NaCl, and 1 mM dithiothreitol, at 25°C) [Zhou 2010]; 0.63 s-1 for prostaglandin H2 (mutant enzyme M64A, in 100 mM Tris-HCl (pH 8.0), 100 mM NaCl, and 1 mM dithiothreitol, at 25°C) [Zhou 2010]; 0.81 s-1 for prostaglandin H2 (mutant enzyme L131A, in 100 mM Tris-HCl (pH 8.0), 100 mM NaCl, and 1 mM dithiothreitol, at 25°C) [Zhou 2010]; 0.87 s-1 for prostaglandin H2 (mutant enzyme F83A, in 100 mM Tris-HCl (pH 8.0), 100 mM NaCl, and 1 mM dithiothreitol, at 25°C) [Zhou 2010]; 2.23 s-1 for prostaglandin H2 (mutant enzyme S45A, in 100 mM Tris-HCl (pH 8.0), 100 mM NaCl, and 1 mM dithiothreitol, at 25°C) [Zhou 2010]; 2.24 s-1 for prostaglandin H2 (mutant enzyme M94A, in 100 mM Tris-HCl (pH 8.0), 100 mM NaCl, and 1 mM dithiothreitol, at 25°C) [Zhou 2010]; 2.4 s-1 for prostaglandin H2 (mutant enzyme W54A, in 100 mM Tris-HCl (pH 8.0), 100 mM NaCl, and 1 mM dithiothreitol, at 25°C) [Zhou 2010]; 2.64 s-1 for prostaglandin H2 (wild type enzyme, in 100 mM Tris-HCl (pH 8.0), 100 mM NaCl, and 1 mM dithiothreitol, at 25°C) [Zhou 2010]; 2.91 s-1 for prostaglandin H2 (mutant enzyme S81A, in 100 mM Tris-HCl (pH 8.0), 100 mM NaCl, and 1 mM dithiothreitol, at 25°C) [Zhou 2010]; 3.67 s-1 for prostaglandin H2 (mutant enzyme T147A, in 100 mM Tris-HCl (pH 8.0), 100 mM NaCl, and 1 mM dithiothreitol, at 25°C) [Zhou 2010]; 5.73 s-1 for prostaglandin H2 (mutant enzyme Y149A, in 100 mM Tris-HCl (pH 8.0), 100 mM NaCl, and 1 mM dithiothreitol, at 25°C) [Zhou 2010]; 5.84 s-1 for prostaglandin H2 (mutant enzyme K59A, in 100 mM Tris-HCl (pH 8.0), 100 mM NaCl, and 1 mM dithiothreitol, at 25°C) [Zhou 2010]
kcat/KM in Homo sapiens: 110 mM-1 s-1 for prostaglandin H2 (mutant enzyme L79A, in 100 mM Tris-HCl (pH 8.0), 100 mM NaCl, and 1 mM dithiothreitol, at 25°C) [Zhou 2010]; 1170 mM-1 s-1 for prostaglandin H2 (mutant enzyme M64A, in 100 mM Tris-HCl (pH 8.0), 100 mM NaCl, and 1 mM dithiothreitol, at 25°C) [Zhou 2010]; 1890 mM-1 s-1 for prostaglandin H2 (mutant enzyme L131A, in 100 mM Tris-HCl (pH 8.0), 100 mM NaCl, and 1 mM dithiothreitol, at 25°C) [Zhou 2010]; 2120 mM-1 s-1 for prostaglandin H2 (mutant enzyme F83A, in 100 mM Tris-HCl (pH 8.0), 100 mM NaCl, and 1 mM dithiothreitol, at 25°C) [Zhou 2010]; 6570 mM-1 s-1 for prostaglandin H2 (mutant enzyme S45A, in 100 mM Tris-HCl (pH 8.0), 100 mM NaCl, and 1 mM dithiothreitol, at 25°C) [Zhou 2010]; 6660 mM-1 s-1 for prostaglandin H2 (mutant enzyme M94A, in 100 mM Tris-HCl (pH 8.0), 100 mM NaCl, and 1 mM dithiothreitol, at 25°C) [Zhou 2010]; 8940 mM-1 s-1 for prostaglandin H2 (mutant enzyme W54A, in 100 mM Tris-HCl (pH 8.0), 100 mM NaCl, and 1 mM dithiothreitol, at 25°C) [Zhou 2010]; 9420 mM-1 s-1 for prostaglandin H2 (mutant enzyme S81A, in 100 mM Tris-HCl (pH 8.0), 100 mM NaCl, and 1 mM dithiothreitol, at 25°C) [Zhou 2010]; 11490 mM-1 s-1 for prostaglandin H2 (wild type enzyme, in 100 mM Tris-HCl (pH 8.0), 100 mM NaCl, and 1 mM dithiothreitol, at 25°C) [Zhou 2010]; 14290 mM-1 s-1 for prostaglandin H2 (mutant enzyme T147A, in 100 mM Tris-HCl (pH 8.0), 100 mM NaCl, and 1 mM dithiothreitol, at 25°C) [Zhou 2010]; 24840 mM-1 s-1 for prostaglandin H2 (mutant enzyme K59A, in 100 mM Tris-HCl (pH 8.0), 100 mM NaCl, and 1 mM dithiothreitol, at 25°C) [Zhou 2010]; 27050 mM-1 s-1 for prostaglandin H2 (mutant enzyme Y149A, in 100 mM Tris-HCl (pH 8.0), 100 mM NaCl, and 1 mM dithiothreitol, at 25°C) [Zhou 2010]
Specific activity in Homo sapiens: 1.89 µmol/min/mg [Tokugawa 1998]; 1 µmol/min/mg [Watanabe 1994]
Function in Homo sapiens: physiological function (L-PGDS may fine-tune the all-trans retinoic acid signaling in melanocytes) [Takeda 2010]; malfunction (co-localization of arrestin-3 with L-PGDS is drastically reduced in MG-63 cells when L-PGDS activity is inhibited) [Mathurin 2011]; evolution (the enzyme is a member of the lipocalin superfamily) [Fukuhara 2012]; structure homology modelling using the solution structure of the C65A mouse L-PGDS, PDB code 2RQ0, as template, overview [Fukuhara 2012]; physiological function (the enzyme shows a protective effect on H2O2-induced apoptosis in neuroblastoma cell line SH-SY5Y, the enzyme level is highly associated with H2O2-induced apoptosis. It protects against neuronal cell death by scavenging reactive oxygen species without losing its ligand-binding function. H2O2 reacts with the thiol of Cys65 of the enzyme) [Fukuhara 2012]; evolution (the enzyme belongs to the lipocalin superfamily) [Kume 2012]; physiological function (lipocalin-type prostaglandin D synthase is a multi-functional protein, acting as a prostaglandin D2-producing enzyme and a lipid-transporter. It is involved in the biosynthesis of prostaglandin D2, acting as an endogenous somnogen and allergy response. Binding mechanism of small lipophilic molecules by the enzyme functioning as lipid transporter, e.g. of biliverdin, all-trans-retinoic acid, L-thyroxine (T4), progesterone, and genistein, thermodynamic parameters, overview. The enzme shows broad ligand selectivity for small lipophilic molecules, it binds heme metabolites with significantly higher affinity than other small lipophilic ligands) [Kume 2012]; binding of various lipophilic ligands in the hydrophobic cavity of lipocalin-type prostaglandin D synthase, i.e. hemin, biliverdin, and bilirubin, retinoids (all-trans and 9-cis retinoic acids), thyroids, steroids (progesterone, testosterone, and corticosterone), flavonoids (genistein, naringenin, and daidzein), the substrate PGH2 analogue U46619, and the fluorescence probe TNS, buffer-independent thermodynamic parameters, overview. The broad binding capability of the enzyme for ligands is realized by hydrophilic interactions delicately tuned by enthalpy-entropy compensation using combined effects of hydrophilic and hydrophobic interactions [Kume 2014]; analysis of enzyme structure in complex with substrate analogue U44069, 9,11-epoxymethano-PGH2, and in ligand-free form. The catalytic Cys 65 thiol group occurs in two different conformations, each making a distinct hydrogen bond network to neighboring residues, mechanism of the cysteine nucleophile activation, and modelling of dynamics of protein-substrate and protein-product interactions, overview [Lim 2013]
Function in Homo sapiens: physiological function (lipocalin prostaglandin D synthase regulates synthesis of an important inflammatory and signaling mediator, prostaglandin D2) [Lim 2013]; physiological function (the enzyme has dual functional roles as a prostaglandin D2-synthesizing enzyme and as an extracellular transporter for diverse lipophilic compounds in the cerebrospinal fluid) [Elmes 2018]; physiological function (the enzyme plays a role in lipopolysaccharide-induced preterm birth) [Kumar 2015]
Expression in Homo sapiens: down-regulated (lipopolysaccharide, LPS, reduces H-PGDS expression) [Shimura 2010]; down-regulated (level of L-PGDS mRNA expression decreases as gastritis becomes more severe) [Hokari 2009]; up-regulated (L-PGDS, but not H-PGDS, is induced on fibroblasts close to infiltrating cells in the Helicobacter pylori-infected gastric mucosa) [Hokari 2009]; up-regulated (the level of L-PGDS mRNA expression is increased 20fold in ulcerative colitis and increases with disease activity) [Hokari 2011]; up-regulated (enzyme expression is increased in H2O2-treated neuronal cells) [Fukuhara 2012]
Localisation in Homo sapiens: cytosol [Mahmud 1997]; extracellular (secreted in culture medium) [Takeda 2010]; cytoplasm [Mathurin 2011]; nucleus (perinuclear L-type prostaglandin synthase/arrestin-3 co-localization is observed in prostaglandin D2-producing MG-63 cells) [Mathurin 2011]; endoplasmic reticulum (rough endoplasmic reticulum membrane) [Fukuhara 2012]; extracellular (secreted to the cerebrospinal fluid) [Fukuhara 2012]; membrane (rough endoplasmic reticulum membrane) [Fukuhara 2012]; extracellular (the N-terminal 22-amino acid residues correspond to the putative secretion signal peptide of the enzyme) [Kume 2012]
Source tissue in Homo sapiens: brain [Toh 1996, Hayaishi 1993, Hayaishi 1998, Nagata 1991, Zhou 2010]; seminal plasma [Tokugawa 1998, Chen 2005, Heshmat 2008]; megakaryotic cell line (CMK86, CMK, CMK11-5 and Dami cells. Expression level is highest in CMK86 cells and is less in CMK cells, CMK11-5 cells and Dami cells in that order) [Suzuki 1997]; cerebrospinal fluid (richest source of the enzyme) [Watanabe 1994]; cerebrospinal fluid [Hoffmann 1993, Kume 2012, Morell-Garcia 2017]; megakaryoblast (precursor cells of platelets, CMK cells, Dami cells. The activity is undetectable in platelets and appears during differentiation of megakaryoblasts to megakaryocytes) [Mahmud 1997]; brain (glutathione-independent enzyme) [Urade 1995]; cerebrospinal fluid (qualitative and quantitative fluctuations of prostaglandin D synthase isoforms from cerebrospinal fluid reflect both major and subtle brain pathophysiology) [Harrington 2006]; hematopoietic cell [Inoue 2004]; astrocyte lipocalin-type prostaglandin D synthase (beta-trace) is upregulated in the alphaB-crystallin-positive astrocytes in the chronic multiple sclerosis [Kagitani-Shimono 2006]; oligodendrocyte lipocalin-type prostaglandin D synthase (beta-trace) is upregulated in the alphaB-crystallin-positive oligodendrocytes in the chronic multiple sclerosis [Kagitani-Shimono 2006]; mast cell (in normal mucosa the enzyme is only detected in few resident mast cells. In the nasal mucosa of subjects suffering from polyposis the enzyme is detected in mast cells and other large infiltrating inflammatory cells) [Nantel 2004]; nasal mucosa (in normal mucosa the enzyme is only detected in few resident mast cells. In the nasal mucosa of subjects suffering from polyposis the enzyme is detected in mast cells and other large infiltrating inflammatory cells) [Nantel 2004]; semen (determination of the correlation between content of enzyme in seminal plasma and on the surface of sperm) [Chen 2007]; ovary cancer cell (human ovarian cancer cells. Prostaglandin synthase and testicular factor SOX9 are expressed at both RNA and protein levels in different types of ovarian tumors, while treatment of these cells with prostaglandin D2 can inhibit their growth and induce apoptosis) [Malki 2007]; cerebrospinal fluid (identification of several enzyme isoforms) [Schlatterer 2006]; cartilage [Zayed 2008]; serum [Inoue 2008]; TE-671 cell (under serum-starved conditions, prostaglandin D2 production is induced through transcriptional activation of cyclooxygenase COX-2 and lipocalin-type PGD synthase via upstream stimulatory factor USF1) [Fujimori 2008]
Source tissue in Homo sapiens: LAD-2 cell [Hohwy 2008]; HeLa cell [Eichele 2008]; dendritic cell [Shimura 2010]; dermal dendritic cell [Shimura 2010]; Langerhans cell (epidermal Langerhans cell) [Shimura 2010]; myeloid dendritic cell [Shimura 2010]; plasmacytoid dendritic cell [Shimura 2010]; skin [Shimura 2010]; ARPE-19 cell [Takeda 2010]; melanocyte (epidermal melanocyte) [Takeda 2010]; NHEM cell [Takeda 2010]; fibroblast [Hokari 2009]; gastric mucosa [Hokari 2009]; glandular epithelium (L-PGDS is constitutively expressed in the epithelium of the glandular base) [Hokari 2009]; mast cell [Takahashi 2010]; Th2-cell [Takahashi 2010]; colonic mucosa [Hokari 2011]; lamina propria [Hokari 2011]; lamina propria (infiltrating cell) [Hokari 2011]; MG-63 cell [Mathurin 2011]; osteoblast [Mathurin 2011]; MEG-01S cell [Christ 2010]; arachnoid mater [Fukuhara 2012]; brain (synthesized mainly at the rough endoplasmic reticulum membrane of arachnoid cells, chorioid plexus cells and oligodendrocytes, and then is secreted into the cerebrospinal fluid as a second major protein) [Fukuhara 2012]; cerebrospinal fluid (second major protein) [Fukuhara 2012]; choroid plexus [Fukuhara 2012]; neuron [Fukuhara 2012]; oligodendrocyte [Fukuhara 2012]; SH-SY5Y cell [Fukuhara 2012]; macrophage [Virtue 2015]; white adipose tissue [Virtue 2015]; cervicovaginal fluid [Kumar 2015]
Post-translational modification in Homo sapiens: glycoprotein (N-glycosylated) [Tokugawa 1998]; glycoprotein (the two N-glycosylation sites are almost quantitatively occupied by carbohydrate. Asn29 and Asn56 bear exclusively complex-type oligosaccharide structures, partially sialylated with alpha2-3- and/or alpha2-6-linked N-acetylneuraminic acid, that are almost quantitatively alpha1-6 fucosylated at the proximal N-acetylglucosamine. About 70% of the molecules contain a bisecting N-acetylglucosamine. Agalacto-structures as well as those with a peripheral fucose are also present) [Hoffmann 1993]; glycoprotein (N-glycosylated at two positions: Asn51 and Asn78) [Urade 1995]
Variants in Homo sapiens: D93N (not activated by Ca2+ or Mg2+) [Inoue 2003]; D96N (very high basal activity, no activation in the presence of Ca2+ or Mg2+) [Inoue 2003]; D97N (not activated by Ca2+ or Mg2+) [Inoue 2003]; transgenic expression of hematopoitic prostaglandin synthase in ApcMin/+ mice have 80% fewer intestinal adenomas [Park 2007]; apoptosis induced by chemotherapeutics paclitaxel, cisplatin and 5-fluorouracil is prevented by siRNA targeting lipocalin-type prostaglandin synthase-D [Eichele 2008]; Y8F (active site mutant) [Uchida 2010]; C65A (inactive) [Zhou 2010]; F83A (the mutation reduces the catalytic efficiency by almost 10fold) [Zhou 2010]; K59A (the mutation enhances the catalytic efficiency by more than 2fold) [Zhou 2010]; L131A (the mutation reduces the catalytic efficiency by almost 10fold) [Zhou 2010]; L79A (the mutation reduces the catalytic efficiency by almost 10fold) [Zhou 2010]; M64A (the mutation reduces the catalytic efficiency by almost 10fold) [Zhou 2010]; M94A (the mutation reduces the catalytic efficiency) [Zhou 2010]; S45A (the mutation reduces the catalytic efficiency) [Zhou 2010]; S81A (the mutation reduces the catalytic efficiency) [Zhou 2010]; T147A (the mutation slightly enhances the catalytic efficiency) [Zhou 2010]; W54A (the mutation reduces the catalytic efficiency) [Zhou 2010]; Y149A (the mutation enhances the catalytic efficiency by more than 2fold) [Zhou 2010]; C65A/C167A (site-directed mutagenesis) [Fukuhara 2012]; C89A/C167A/C186A (site-directed mutagenesis) [Fukuhara 2012]; C89A/C186A (site-directed mutagenesis) [Fukuhara 2012]; knockdown of the enzyme expression by siRNA in SH-SY5Y cells, two different siRNAs [Fukuhara 2012]; Y63S/T67S/C89A/C186A (site-directed mutagenesis) [Fukuhara 2012]; C65A/C167A (site-directed mutagenesis, the mutant still provides the disulfide bond between Cys89 and Cys186) [Kume 2012]; W43F/C65A/C167A (site-directed mutagenesis, the W43F mutant cannot be purified owing to the inclusion body formation of protein) [Kume 2012]; W54F/C65A/W112F/C167A (site-directed mutagenesis, the mutant still provides the disulfide bond between Cys89 and Cys186) [Kume 2012]; C65A/C167A (site-directed mutagenesis, the mutation limits incorrect intra- and intermolecular disulfide bonds and protein aggregation during recombinant enzyme expression and purification) [Kume 2014]; C65A/C167A (the mutations abolish enzymatic activity) [Mizoguchi 2016]; C65A/C167A (inactive) [Teraoka 2017]

References:
[Toh 1996] Toh, H.; Kubodera, H.; Nakajima, N.; Sekiya, T.; Eguchi, N.; Tanaka, T.; Urade, Y.; Hayaishi, O. Glutathione-independent prostaglandin D synthase as a lead molecule for designing new functional proteins (1996), Protein Eng., 9, 1067-1082.
[Tokugawa 1998] Tokugawa, Y.; Kunishige, I.; Kubota, Y.; Shimoya, K.; Nobunaga, T.; Kimura, T.; Saji, F.; Murata, Y.; Eguchi, N.; Oda, H.; Urade, Y.; Hayaishi, O. Lipocalin-type prostaglandin D synthase in human male reproductive organs and seminal plasma (1998), Biol. Reprod., 58, 600-607.
[Hayaishi 1993] Hayaishi, O.; Matsumura, H.; Urade, Y. Prostaglandin D synthase is the key enzyme in the promotion of physiological sleep (1993), J. Lipid Mediat. Cell Signal., 6, 429-431.
[Hayaishi 1998] Hayaishi, O. Prostaglandin D synthase, beta-trace and sleep (1998), Recent Adv. Prostaglandin Thromboxane Leukotriene Res., 1998, 347-350.
[Suzuki 1997] Suzuki, T.; Watanabe, K.; Kanaoka, Y.; Sato, T.; Hayaishi, O. Induction of hematopoietic prostaglandin D synthase in human megakaryocytic cells by phorbol ester (1997), Biochem. Biophys. Res. Commun., 241, 288-293.
[Watanabe 1994] Watanabe, K.; Urade, Y.; Mäder, M.; Murphy, C.; Hayaishi, O. Identification of beta-trace as prostaglandin D synthase (1994), Biochem. Biophys. Res. Commun., 203, 1110-1116.
[Hoffmann 1993] Hoffmann, A.; Conradt, H.S.; Gross, G.; Nimtz, M.; Lottspeich, F.; Wurster, U. Purification and chemical characterization of beta-trace protein from human cerebrospinal fluid: its identification as prostaglandin D synthase (1993), J. Neurochem., 61, 451-456.
[Mahmud 1997] Mahmud, I.; Ueda, N.; Yamaguchi, H.; Yamashita, R.; Yamamoto, S.; Kanaoka, Y.; Urade, Y.; Hayaishi, O. Prostaglandin D synthase in human megakaryoblastic cells (1997), J. Biol. Chem., 272, 28263-28266.
[Urade 1995] Urade, Y.; Watanabe, K.; Hayaishi, O. Prostaglandin D, E, and F synthases (1995), J. Lipid Mediat. Cell Signal., 12, 257-273.
[Nagata 1991] Nagata, A.; Suzuki, Y.; Igarashi, M.; Eguchi, N.; Toh, H.; Urade, Y.; Hayaishi, O. Human brain prostaglandin D synthase has been evolutionarily differentiated from lipophilic-ligand carrier proteins (1991), Proc. Natl. Acad. Sci. USA, 88, 4020-4024.
[Jowsey 2001] Jowsey, I.R.; Thomson, A.M.; Flanagan, J.U.; Murdock, P.R.; Moore, G.B.T.; Meyer, D.J.; Murphy, G.J.; Smith, S.A.; Hayes, J.D. Mammalian class Sigma glutathione S-transferases: catalytic properties and tissue-specific expression of human and rat GSH-dependent prostaglandin D2 synthases (2001), Biochem. J., 359, 507-516.
[Inoue 2003] Inoue, T.; Irikura, D.; Okazaki, N.; Kinugasa, S.; Matsumura, H.; Uodome, N.; Yamamoto, M.; Kumasaka, T.; Miyano, M.; Kai, Y.; Urade, Y. Mechanism of metal activation of human hematopoietic prostaglandin D synthase (2003), Nat. Struct. Biol., 10, 291-296.
[Chen 2005] Chen, D.Y.; Wang, J.J.; Huang, Y.F.; Zhou, K.Y. Relationship between lipocalin-type prostaglandin D synthase and alpha-glucosidase in azoospermia seminal plasma (2005), Clin. Chim. Acta, 354, 69-76.
[Harrington 2006] Harrington, M.G.; Fonteh, A.N.; Biringer, R.G.; AF, R.H.; Cowan, R.P. Prostaglandin D synthase isoforms from cerebrospinal fluid vary with brain pathology (2006), Dis. Markers, 22, 281-289.
[Inoue 2004] Inoue, T.; Okano, Y.; Kado, Y.; Aritake, K.; Irikura, D.; Uodome, N.; Okazaki, N.; Kinugasa, S.; Shishitani, H.; Matsumura, H.; Kai, Y.; Urade, Y. First determination of the inhibitor complex structure of human hematopoietic prostaglandin D synthase (2004), J. Biochem., 135, 279-283.
[Kagitani-Shimono 2006] Kagitani-Shimono, K.; Mohri, I.; Oda, H.; Ozono, K.; Suzuki, K.; Urade, Y.; Taniike, M. Lipocalin-type prostaglandin D synthase (beta-trace) is upregulated in the alphaB-crystallin-positive oligodendrocytes and astrocytes in the chronic multiple sclerosis (2006), Neuropathol. Appl. Neurobiol., 32, 64-73.
[Nantel 2004] Nantel, F.; Fong, C.; Lamontagne, S.; Wright, D.H.; Giaid, A.; Desrosiers, M.; Metters, K.M.; O'Neill, G.P.; Gervais, F.G. Expression of prostaglandin D synthase and the prostaglandin D2 receptors DP and CRTH2 in human nasal mucosa (2004), Prostaglandins Other Lipid Mediat., 73, 87-101.
[Chen 2007] Chen, D.Y.; Zhu, M.Y.; Cui, Y.D.; Huang, T.H. Relationship between contents of lipocalin-type prostaglandin D synthase on the surface of infertility sperm and in seminal plasma (2007), Biochemistry (Moscow), 72, 215-218.
[Malki 2007] Malki, S.; Bibeau, F.; Notarnicola, C.; Roques, S.; Berta, P.; Poulat, F.; Boizet-Bonhoure, B. Expression and biological role of the prostaglandin D synthase/SOX9 pathway in human ovarian cancer cells (2007), Cancer Lett., 255, 182-193.
[Park 2007] Park, J.M.; Kanaoka, Y.; Eguchi, N.; Aritake, K.; Grujic, S.; Materi, A.M.; Buslon, V.S.; Tippin, B.L.; Kwong, A.M.; Salido, E.; French, S.W.; Urade, Y.; Lin, H.J. Hematopoietic prostaglandin D synthase suppresses intestinal adenomas in ApcMin/+ mice (2007), Cancer Res., 67, 881-889.
[Schlatterer 2006] Schlatterer, J.C.; Baeker, R.; Schlatterer, B.; Klose, J.; Kehler, W.; Schlatterer, K. Purification of prostaglandin D synthase by ceramic- and size exclusion chromatography (2006), Prostaglandins Other Lipid Mediat., 81, 80-89.
[Zayed 2008] Zayed, N.; Li, X.; Chabane, N.; Benderdour, M.; Martel-Pelletier, J.; Pelletier, J.P.; Duval, N.; Fahmi, H. Increased expression of lipocalin-type prostaglandin D2 synthase in osteoarthritic cartilage (2008), Arthritis Res. Ther., 10, R146.
[Inoue 2008] Inoue, T.; Eguchi, Y.; Matsumoto, T.; Kijima, Y.; Kato, Y.; Ozaki, Y.; Waseda, K.; Oda, H.; Seiki, K.; Node, K.; Urade, Y. Lipocalin-type prostaglandin D synthase is a powerful biomarker for severity of stable coronary artery disease (2008), Atherosclerosis, 201, 385-391.
[Fujimori 2008] Fujimori, K.; Aritake, K.; Urade, Y. Enhancement of prostaglandin D(2) production through cyclooxygenase-2 and lipocalin-type prostaglandin D synthase by upstream stimulatory factor 1 in human brain-derived TE671 cells under serum starvation (2008), Gene, 426, 72-80.
[Irikura 2009] Irikura, D.; Aritake, K.; Nagata, N.; Maruyama, T.; Shimamoto, S.; Urade, Y. Biochemical, functional and pharmacological characterization of AT-56, an orally active and selective inhibitor of lipocalin-type prostaglandin d synthase (2009), J. Biol. Chem., 284, 7623-7630.
[Hohwy 2008] Hohwy, M.; Spadola, L.; Lundquist, B.; Hawtin, P.; Dahmen, J.; Groth-Clausen, I.; Nilsson, E.; Persdotter, S.; von Wachenfeldt, K.; Folmer, R.H.; Edman, K. Novel prostaglandin D synthase inhibitors generated by fragment-based drug design (2008), J. Med. Chem., 51, 2178-2186.
[Heshmat 2008] Heshmat, S.M.; Mullen, J.B.; Jarvi, K.A.; Soosaipillai, A.; Diamandis, E.P.; Hamilton, R.J.; Lo, K.C. Seminal plasma lipocalin-type prostaglandin D synthase: a potential new marker for the diagnosis of obstructive azoospermia (2008), J. Urol., 179, 1077-1080.
[Eichele 2008] Eichele, K.; Ramer, R.; Hinz, B. Decisive role of cyclooxygenase-2 and lipocalin-type prostaglandin D synthase in chemotherapeutics-induced apoptosis of human cervical carcinoma cells (2008), Oncogene, 27, 3032-3044.
[Shimura 2010] Shimura, C.; Satoh, T.; Igawa, K.; Aritake, K.; Urade, Y.; Nakamura, M.; Yokozeki, H. Dendritic cells express hematopoietic prostaglandin D synthase and function as a source of prostaglandin D2 in the skin (2010), Am. J. Pathol., 176, 227-237.
[Takeda 2010] Takeda, K.; Takahashi, N.H.; Yoshizawa, M.; Shibahara, S. Lipocalin-type prostaglandin D synthase as a regulator of the retinoic acid signaling in melanocytes (2010), J. Biochem., 148, 139-148.
[Uchida 2010] Uchida, Y.; Urade, Y.; Mori, S.; Kohzuma, T. UV resonance Raman studies on the activation mechanism of human hematopoietic prostaglandin D(2) synthase by a divalent cation, Mg(2+) (2010), J. Inorg. Biochem., 104, 331-340.
[Hokari 2009] Hokari, R.; Nagata, N.; Kurihara, C.; Watanabe, C.; Komoto, S.; Okada, Y.; Kawaguchi, A.; Nagao, S.; Hibi, T.; Nagata, K.; Urade, Y.; Miura, S. Increased expression and cellular localization of lipocalin-type prostaglandin D synthase in Helicobacter pylori-induced gastritis (2009), J. Pathol., 219, 417-426.
[Takahashi 2010] Takahashi, S.; Tsurumura, T.; Aritake, K.; Furubayashi, N.; Sato, M.; Yamanaka, M.; Hirota, E.; Sano, S.; Kobayashi, T.; Tanaka, T.; Inaka, K.; Tanaka, H.; Urade, Y. High-quality crystals of human haematopoietic prostaglandin D synthase with novel inhibitors (2010), Acta Crystallogr. Sect. F, 66, 846-850.
[Hokari 2011] Hokari, R.; Kurihara, C.; Nagata, N.; Aritake, K.; Okada, Y.; Watanabe, C.; Komoto, S.; Nakamura, M.; Kawaguchi, A.; Nagao, S.; Urade, Y.; Miura, S. Increased expression of lipocalin-type-prostaglandin D synthase in ulcerative colitis and exacerbating role in murine colitis (2011), Am. J. Physiol. Gastrointest. Liver Physiol., 300, G401-G408.
[Zhou 2010] Zhou, Y.; Shaw, N.; Li, Y.; Zhao, Y.; Zhang, R.; Liu, Z.J. Structure-function analysis of human l-prostaglandin D synthase bound with fatty acid molecules (2010), FASEB J., 24, 4668-4677.
[Mathurin 2011] Mathurin, K.; Gallant, M.A.; Germain, P.; Allard-Chamard, H.; Brisson, J.; Iorio-Morin, C.; de Brum Fernandes, A.; Caron, M.G.; Laporte, S.A.; Parent, J.L. An interaction between L-prostaglandin D synthase and arrestin increases PGD2 production (2011), J. Biol. Chem., 286, 2696-2706.
[Christ 2010] Christ, A.N.; Labzin, L.; Bourne, G.T.; Fukunishi, H.; Weber, J.E.; Sweet, M.J.; Smythe, M.L.; Flanagan, J.U. Development and characterization of new inhibitors of the human and mouse hematopoietic prostaglandin D2 synthases (2010), J. Med. Chem., 53, 5536-5548.
[Fukuhara 2012] Fukuhara, A.; Yamada, M.; Fujimori, K.; Miyamoto, Y.; Kusumoto, T.; Nakajima, H.; Inui, T. Lipocalin-type prostaglandin D synthase protects against oxidative stress-induced neuronal cell death (2012), Biochem. J., 443, 75-84.
[Kume 2012] Kume, S.; Lee, Y.H.; Miyamoto, Y.; Fukada, H.; Goto, Y.; Inui, T. Systematic interaction analysis of human lipocalin-type prostaglandin D synthase with small lipophilic ligands (2012), Biochem. J., 446, 279-289.
[Kume 2014] Kume, S.; Lee, Y.H.; Nakatsuji, M.; Teraoka, Y.; Yamaguchi, K.; Goto, Y.; Inui, T. Fine-tuned broad binding capability of human lipocalin-type prostaglandin D synthase for various small lipophilic ligands (2014), FEBS Lett., 588, 962-969.
[Lim 2013] Lim, S.M.; Chen, D.; Teo, H.; Roos, A.; Jansson, A.E.; Nyman, T.; Tresaugues, L.; Pervushin, K.; Nordlund, P. Structural and dynamic insights into substrate binding and catalysis of human lipocalin prostaglandin D synthase (2013), J. Lipid Res., 54, 1630-1643.
[Edfeldt 2015] Edfeldt, F.; Evenaes, J.; Lepistoe, M.; Ward, A.; Petersen, J.; Wissler, L.; Rohman, M.; Sivars, U.; Svensson, K.; Perry, M.; Feierberg, I.; Zhou, X.H.; Hansson, T.; Narjes, F. Identification of indole inhibitors of human hematopoietic prostaglandin D2 synthase (hH-PGDS) (2015), Bioorg. Med. Chem. Lett., 25, 2496-2500 .
[Mazari 2015] Mazari, A.M.; Hegazy, U.M.; Mannervik, B. Identification of new inhibitors for human hematopoietic prostaglandin D2 synthase among FDA-approved drugs and other compounds (2015), Chem. Biol. Interact., 229, 91-99 .
[Morell-Garcia 2017] Morell-Garcia, D.; Bauca, J.M.; Sastre, M.P.; Yanez, A.; Llompart, I. Sample-dependent diagnostic accuracy of prostaglandin D synthase in cerebrospinal fluid leak (2017), Clin. Biochem., 50, 27-31 .
[Virtue 2015] Virtue, S.; Masoodi, M.; de Weijer, B.A.; van Eijk, M.; Mok, C.Y.; Eiden, M.; Dale, M.; Pirraco, A.; Serlie, M.J.; Griffin, J.L.; Vidal-Puig, A. Prostaglandin profiling reveals a role for haematopoietic prostaglandin D synthase in adipose tissue macrophage polarisation in mice and humans (2015), Int. J. Obes., 39, 1151-1160 .
[Mizoguchi 2016] Mizoguchi, M.; Nakatsuji, M.; Takano, J.; Ishibashi, O.; Wada, K.; Inui, T. Development of pH-independent drug release formulation using lipocalin-type prostaglandin D synthase (2016), J. Pharm. Sci., 105, 2735-2742 .
[Elmes 2018] Elmes, M.W.; Volpe, A.D.; d'Oelsnitz, S.; Sweeney, J.M.; Kaczocha, M. Lipocalin-type prostaglandin D synthase is a novel phytocannabinoid-binding protein (2018), Lipids, 53, 353-360 .
[Saxty 2014] Saxty, G.; Norton, D.; Affleck, K.; Clapham, D.; Cleasby, A.; Coyle, J.; Day, P.; Frederickson, M.; Hancock, A.; Hobbs, H.; Hutchinson, J.; Le, J.; Leveridge, M.; McMenamin, R.; Mortenson, P.; Page, L.; Richardson, C.; Russell, L.; Sherriff, E.; Teague, S Identification of orally bioavailable small-molecule inhibitors of hematopoietic prostaglandin D2 synthase using X-ray fragment based drug discovery (2014), MedChemComm, 5, 134-141 .
[Teraoka 2017] Teraoka, Y.; Kume, S.; Lin, Y.; Atsuji, S.; Inui, T. Comprehensive evaluation of the binding of lipocalin-type prostaglandin D synthase to poorly water-soluble drugs (2017), Mol. Pharm., 14, 3558-3567 .
[Kumar 2015] Kumar, S.; Palaia, T.; Hall, C.; Ragolia, L. Role of lipocalin-type prostaglandin D2 synthase (L-PGDS) and its metabolite, prostaglandin D2, in preterm birth (2015), Prostaglandins Other Lipid Mediat., 118-119, 28-33 .